Loss of HAT1 expression confers BRAFV600E inhibitor resistance to melanoma cells by activating MAPK signaling via IGF1R
Loss of HAT1 expression confers BRAFV600E inhibitor resistance to melanoma cells by activating MAPK signaling via IGF1R. Suresh Bugide, et al. Oncogenesis. 2020 May;9(5):44. PMC7200761, F7

One of the mechanisms by which loss of HAT1 drives acquired BRAFi resistance is via IGF1R-dependent activation of MAPK signaling pathway, and the pharmacological targeting of IGF1R or ERK1/2 restores the sensitivity of melanoma cells with reduced HAT1 expression levels to BRAFi.

Text mining of the figure suggests these Homo sapiens genes: BRAF, HAT1, IGF1R
